Curated chemical-gene interactions, Comparative Toxicogenomics Database
Organism: Rattus norvegicus

The compound results in decreased activity of protein:
- Ache (PMID 12589378)
- Bche (PMID 19345205)

The compound affects the activity of protein:
- Ache (PMID 12111444)

The compound results in decreased susceptibility to protein:
- App (PMID 18571635)

Interactions in context:
- AFDX 384 affects the reaction [the compound affects the activity of ACHE protein] (PMID 12111444)
- [the compound co-treated with Sodium Azide] results in increased activity of ACHE protein (PMID 36249784)
- the compound inhibits the reaction [Streptozocin results in increased activity of ACHE protein] (PMID 19705549)
- the compound inhibits the reaction [APP protein modified form results in increased expression of TNF protein] (PMID 24189446)
- the compound inhibits the reaction [[Dietary Fats co-treated with Cholesterol, Dietary] results in increased expression of APP protein] (PMID 28734741)
- the compound inhibits the reaction [[Dietary Fats co-treated with Cholesterol, Dietary] results in increased expression of APP protein alternative form] (PMID 28734741)
- the compound inhibits the reaction [Hydrogen Peroxide results in decreased expression of BCL2 protein] (PMID 19345205)
- the compound inhibits the reaction [Hydrogen Peroxide results in decreased expression of CASP3 protein] (PMID 19345205)
- the compound inhibits the reaction [amyloid beta-protein (1-42) results in increased expression of CDK5 protein] (PMID 36474082)
- the compound inhibits the reaction [amyloid beta-protein (1-42) results in increased phosphorylation of GSK3B protein] (PMID 36474082)
- [Sodium Azide co-treated with the compound] results in increased expression of IL1B protein (PMID 36249784)
- the compound inhibits the reaction [Streptozocin results in decreased phosphorylation of MAPK1 protein] (PMID 23562514)
- the compound inhibits the reaction [Streptozocin results in decreased phosphorylation of MAPK3 protein] (PMID 23562514)
- the compound inhibits the reaction [Hydrogen Peroxide results in decreased phosphorylation of MAPK8 protein] (PMID 19345205)
- the compound inhibits the reaction [Hydrogen Peroxide results in decreased phosphorylation of MAPK9 protein] (PMID 19345205)
- the compound inhibits the reaction [amyloid beta-protein (1-42) results in increased phosphorylation of MAPT protein] (PMID 36474082)
- [Sodium Azide co-treated with the compound] results in increased activity of MPO protein (PMID 36249784)
- the compound inhibits the reaction [amyloid beta-protein (1-42) results in decreased expression of PPP1CA protein] (PMID 36474082)
- the compound inhibits the reaction [amyloid beta-protein (1-42) results in decreased expression of PPP2CA protein] (PMID 36474082)
- the compound inhibits the reaction [[Dietary Fats co-treated with Cholesterol, Dietary] results in decreased expression of SOD1 mRNA] (PMID 28734741)
- the compound inhibits the reaction [[Dietary Fats co-treated with Cholesterol, Dietary] results in decreased expression of SOD3 mRNA] (PMID 28734741)
- [Sodium Azide co-treated with the compound] results in increased expression of TNF protein (PMID 36249784)
- the compound inhibits the reaction [Hydrogen Peroxide results in increased expression of TP53 protein] (PMID 19345205)
- the compound inhibits the reaction [Hydrogen Peroxide results in decreased expression of XIAP protein] (PMID 19345205)

Effects on cell and tissue processes:
- the compound inhibits the reaction [[Dietary Fats co-treated with Cholesterol, Dietary] results in increased cholesterol biosynthetic process], in Serum (PMID 28734741)
- the compound inhibits the reaction [Sodium Azide affects cognition] (PMID 36249784)
- [Sodium Azide co-treated with the compound] results in increased detection of oxidative stress, in Brain (PMID 36249784)
- [[Sodium Azide co-treated with the compound] results in increased detection of oxidative stress] which results in increased abundance of Thiobarbituric Acid Reactive Substances, in Brain (PMID 36249784)
- [Sodium Azide co-treated with the compound] affects glutathione metabolic process, in Brain (PMID 36249784)
- [[Sodium Azide co-treated with the compound] affects glutathione metabolic process] which results in decreased abundance of Glutathione, in Brain (PMID 36249784)
- the compound inhibits the reaction [[Dietary Fats co-treated with Cholesterol, Dietary] results in increased lipid catabolic process], in Cerebral Cortex (PMID 28734741)
- the compound inhibits the reaction [amyloid beta-protein (1-42) affects memory], in Hippocampus (PMID 36474082)
- the compound inhibits the reaction [Rotenone results in increased microglial cell proliferation], in Pars Compacta (PMID 30408497)
- the compound inhibits the reaction [APP protein modified form results in increased nitric oxide biosynthetic process], in Hippocampus, Microglia, Cells, Cultured (PMID 24189446)

Compound: Donepezil (MeSH D000077265)
